PCDHGA3: pathway-derived functional interactions
Reactome functional interaction network. Organism: Homo sapiens.

- PCDHGA3 is acted on by [catalysis, same complex, shared input] CTNNB1.
- PCDHGA3 is functionally linked, without direction, to [same complex, shared input] ACTA1, ACTA2, ACTB, ACTBL2, ACTC1, ACTG1, ACTG2, CTNNA2.
- PCDHGA3 is functionally linked, without direction, to [same complex] CTNNA1, CTNNA3, CTNNAL1.
- PCDHGA3 is functionally linked, without direction, to [shared input] CDH1, CDH10, CDH11, CDH12, CDH13, CDH15, CDH16, CDH17, CDH18, CDH19, CDH20, CDH22, CDH23, CDH24, CDH3, CDH4, CDH5, CDH6, CDH7, CDH8, CDH9, CDHR1, CDHR2, CELSR1, CELSR2, CELSR3, DCHS1, FAT1, FAT2, PCDH1, PCDH10, PCDH11X, PCDH11Y, PCDH12, PCDH15, PCDH20, PCDH7, PCDH8, PCDH9, PCDHA1, PCDHA10, PCDHA11, PCDHA12, PCDHA13, PCDHA2, PCDHA3, PCDHA4, PCDHA5, PCDHA6, PCDHA7, PCDHA8, PCDHA9, PCDHAC1, PCDHAC2, PCDHB1, PCDHB10, PCDHB11, PCDHB12, PCDHB13, PCDHB14, PCDHB15, PCDHB16, PCDHB2, PCDHB3, PCDHB4, PCDHB5, PCDHB6, PCDHB7, PCDHB8, PCDHGA1, PCDHGA10, PCDHGA11, PCDHGA12, PCDHGA2, PCDHGA5, PCDHGA6, PCDHGA7, PCDHGA8, PCDHGB1, PCDHGB2, PCDHGB4, PCDHGB6, PCDHGB7, PCDHGC3, PCDHGC4, PCDHGC5.